oxidized coenzyme F420-6 (cpd33955) in ModelSEED biochemistry

formula C49H56N9O30P, charge -8, mass 1280.989; SMILES C[C@H](OP(=O)([O-])OC[C@@H](O)[C@@H](O)[C@@H](O)Cn1c2nc(=O)[nH]c(=O)c-2cc2ccc(O)cc21)C(=O)N[C@@H](CCC(=O)N[C@@H](CCC(=O)N[C@@H](CCC(=O)N[C@@H](CCC(=O)N[C@@H](CCC(=O)N[C@@H](CCC(=O)[O-])C(=O)[O-])C(=O)[O-])C(=O)[O-])C(=O)[O-])C(=O)[O-])C(=O)[O-]; InChIKey PHTFCJYSLWPLGC-RUNQWZMZSA-F

Synonyms: oxidized factor 420-6; oxidized factor F420-6

MetaCyc CPD-19652

Formed in:
- L-Glutamate + GTP + oxidized coenzyme F420-5 <=> Phosphate + GDP + H+ + oxidized coenzyme F420-6 (rxn60717)
Consumed in:
- L-Glutamate + GTP + oxidized coenzyme F420-6 <=> Phosphate + GDP + H+ + oxidized coenzyme F420-7 (rxn58661)